Glycolysis/Gluconeogenesis in Escherichia coli str. K-12 substr. MG1655
Subsystem of iJO1366, a genome-scale metabolic model of Escherichia coli str. K-12 substr. MG1655. It holds 22 reactions and 33 genes.

1. Enolase (ENO), EC 4.2.1.11
   D-Glycerate 2-phosphate ⇌ H2O + Phosphoenolpyruvate  (cytosol)
   Genes: eno
   Rhea 10166, 10165; KEGG R00658; MetaNetX MNXR97932

2. Pyruvate kinase (PYK), EC 2.7.1.40
   ADP + H+ + Phosphoenolpyruvate → ATP + Pyruvate  (cytosol)
   Genes: pykA or pykF
   Rhea 18160, 18159; KEGG R00200; MetaNetX MNXR103371

3. Pyruvate dehydrogenase (PDH), EC 1.8.1.4, 1.2.1.51, 1.2.4.1, 2.3.1.12
   Coenzyme A + Nicotinamide adenine dinucleotide + Pyruvate → Acetyl-CoA + CO2 + Nicotinamide adenine dinucleotide - reduced  (cytosol)
   Genes: aceE and aceF and lpd
   Rhea 28043, 28045; KEGG R00209; MetaNetX MNXR102425

4. Phosphoenolpyruvate synthase (PPS), EC 2.7.9.2
   ATP + H2O + Pyruvate → AMP + 2 H+ + Phosphoenolpyruvate + Phosphate  (cytosol)
   Genes: ppsA
   Rhea 11364, 11367; KEGG R00199; MetaNetX MNXR103140

5. Glucose-1-phosphatase (G1PPpp), EC 3.1.3.10
   D-Glucose 1-phosphate + H2O → D-Glucose + Phosphate  (periplasm)
   Genes: agp
   Rhea 19933, 19936; KEGG R00304; MetaNetX MNXR99844

6. Phosphoglycerate mutase (PGM), EC 5.4.2.1, 5.4.2.11, 5.4.2.12
   D-Glycerate 2-phosphate ⇌ 3-Phospho-D-glycerate  (cytosol)
   Genes: gpmM or ytjC or gpmA
   Rhea 15902, 15903; KEGG R01518; MetaNetX MNXR102547

7. Phosphoglycerate kinase (PGK), EC 2.7.2.3
   3-Phospho-D-glycerate + ATP ⇌ 3-Phospho-D-glyceroyl phosphate + ADP  (cytosol)
   Genes: pgk
   Rhea 14801, 14804; KEGG R01512; MetaNetX MNXR102538

8. Glyceraldehyde-3-phosphate dehydrogenase (GAPD), EC 1.2.1.12, 1.2.1.59
   Glyceraldehyde 3-phosphate + Nicotinamide adenine dinucleotide + Phosphate ⇌ 3-Phospho-D-glyceroyl phosphate + H+ + Nicotinamide adenine dinucleotide - reduced  (cytosol)
   Genes: gapA
   Rhea 10303, 10300; KEGG R01061; MetaNetX MNXR100040

9. Fructose 6-phosphate aldolase (F6PA), EC 4.1.2
   D-Fructose 6-phosphate ⇌ Dihydroxyacetone + Glyceraldehyde 3-phosphate  (cytosol)
   Genes: fsaA or fsaB
   Rhea 28002, 28003; MetaNetX MNXR99075

10. Fructose-bisphosphate aldolase (FBA), EC 4.1.2.13
   D-Fructose 1,6-bisphosphate ⇌ Dihydroxyacetone phosphate + Glyceraldehyde 3-phosphate  (cytosol)
   Genes: fbaB or ydjI or fbaA
   Rhea 14729, 14732; KEGG R01068; MetaNetX MNXR99459

11. Triose-phosphate isomerase (TPI), EC 5.3.1.1
   Dihydroxyacetone phosphate ⇌ Glyceraldehyde 3-phosphate  (cytosol)
   Genes: tpiA
   Rhea 18587, 18588; KEGG R01015; MetaNetX MNXR104918

12. Fructose-bisphosphatase (FBP), EC 3.1.3.11
   D-Fructose 1,6-bisphosphate + H2O → D-Fructose 6-phosphate + Phosphate  (cytosol)
   Genes: glpX or fbp or yggF
   Rhea 11067, 11065; MetaNetX MNXR99465

13. Glucose-6-phosphate isomerase (PGI), EC 5.3.1.9
   D-Glucose 6-phosphate ⇌ D-Fructose 6-phosphate  (cytosol)
   Genes: pgi
   MetaNetX MNXR102535

14. Phosphofructokinase (PFK), EC 2.7.1.11
   ATP + D-Fructose 6-phosphate → ADP + D-Fructose 1,6-bisphosphate + H+  (cytosol)
   Genes: pfkA or pfkB
   Rhea 16111, 16109; MetaNetX MNXR102507

15. 1,4-alpha-glucan branching enzyme (glycogen -> bglycogen) (GLBRAN2), EC 2.4.1.18
   Glycogen → Branching glycogen  (cytosol)
   Genes: glgB
   MetaNetX MNXR100155

16. Glycogen phosphorylase (GLCP2), EC 2.4.1.1
   Branching glycogen + Phosphate → D-Glucose 1-phosphate  (cytosol)
   Genes: malP or glgP
   MetaNetX MNXR100215

17. Glucose-1-phosphate adenylyltransferase (GLGC), EC 2.7.7.27
   ATP + D-Glucose 1-phosphate + H+ → ADPglucose + Diphosphate  (cytosol)
   Genes: glgC
   Rhea 12122, 12121; KEGG R00948; MetaNetX MNXR100243

18. Glycogen synthase (ADPGlc) (GLCS1), EC 2.4.1.21
   ADPglucose → ADP + Glycogen + H+  (cytosol)
   Genes: glgA
   MetaNetX MNXR100223

19. Glycogen phosphorylase (GLCP)
   Glycogen + Phosphate → D-Glucose 1-phosphate  (cytosol)
   Genes: glgP or malP
   MetaNetX MNXR100214

20. Glycogen debranching enzyme (bglycogen -> glycogen) (GLDBRAN2), EC 2.4.1.18
   Branching glycogen → Glycogen  (cytosol)
   Genes: glgX
   MetaNetX MNXR100155

21. Glucose-6-phosphate phosphatase (G6PP), EC 3.1.3.9, 3.1.3.58
   D-Glucose 6-phosphate + H2O → D-Glucose + Phosphate  (cytosol)
   Genes: ybiV
   Rhea 16691, 16689; KEGG R00303; MetaNetX MNXR99912

22. Hexokinase (D-glucose:ATP) (HEX1), EC 2.7.1.1, 2.7.1.2
   ATP + D-Glucose → ADP + D-Glucose 6-phosphate + H+  (cytosol)
   Genes: glk
   Rhea 17827, 17828; KEGG R00299; MetaNetX MNXR100612